Organism: Homo sapiens
Category: Metabolite Pathway / Drug Action

Description
Argatroban is a synthetic derivate of L-arginine and a direct thrombin inhibitor anticoagulant prescribed to patients with heparin-induced thrombocytopenia. Direct thrombin inhibitors bind plasma and fibrin bound thrombin independently of co-factor antithrombin.The inhibition of thrombin reduces the stability of the clot and promotes clot break down. Argatroban does not effect serine proteases like, trypsin, factor Xa, plasmin, and kallikrein. Argatroban is advantageous, particularly for renal failure patients, due to its short-half life and hepatic clearance.

Reactions and transport
1. Coagulation factor V (F5) => Coagulation factor V (F5) (the change is not specified); enzyme: Prothrombin (F2); EC 3.4.21.5; in Extracellular Space
2. Coagulation factor VIII (F8) => Coagulation factor VIII (F8) (the change is not specified); enzyme: Prothrombin (F2); EC 3.4.21.5; in Extracellular Space
3. Coagulation factor X (F10) => Coagulation factor X (F10) (the change is not specified); enzyme: Tenase complex (F8, F9), Tissue factor:Coagulation factor VIIa (F7, F3); EC 3.4.21.22; in Extracellular Space
4. Prothrombin (F2) => Prothrombin (F2) (the change is not specified); in Extracellular Space
5. Coagulation factor XI (F11) => Coagulation factor XI (F11) (the change is not specified); enzyme: Coagulation factor XII (F12); EC 3.4.21.38
6. Coagulation factor IX (F9) => Coagulation factor IX (F9) (the change is not specified); enzyme: Coagulation factor XI (F11); EC 3.4.21.27; in Extracellular Space
7. Plasminogen (PLG) => Plasminogen (PLG) (the change is not specified); enzyme: Tissue-type plasminogen activator (PLAT); EC 3.4.21.68; in Extracellular Space
8. Fibrinogen (FGA, FGB, FGG) => Fibrin (loose) (FGA, FGB, FGG); enzyme: Prothrombin (F2); EC 3.4.21.5; in Extracellular Space
9. Fibrin (loose) (FGA, FGB, FGG) => Fibrin (mesh) (FGA, FGB, FGG); enzyme: Coagulation factor XIIIa (F13B, F13A1); EC 2.3.2.13; in Extracellular Space
10. Fibrin (mesh) (FGA, FGB, FGG) => Fibrin degradation products (FGA, FGB, FGG); enzyme: Plasminogen (PLG); EC 3.4.21.7; in Extracellular Space
11. Precursors of Prothrombin and coagulation factors VII, IX, ad X (F2) => Prothrombin and coagulation factors VII, IX and X (F2); enzyme: Vitamin K-dependent gamma-carboxylase (GGCX); EC 4.1.1.90; in Extracellular Space
12. Transport: Prothrombin and coagulation factors VII, IX and X (F2) => Prothrombin and coagulation factors VII, IX and X (F2)
13. Vitamin K1 2,3-epoxide => Reduced Vitamin K (phylloquinone); enzyme: Vitamin K epoxide reductase complex subunit 1 (VKORC1); EC 1.1.4.1
14. Reduced Vitamin K (phylloquinone) => Vitamin K1 2,3-epoxide; enzyme: Vitamin K-dependent gamma-carboxylase (GGCX); EC 4.1.1.90

Regulation
Activation (+): Collagen alpha-1(I) chain (COL1A1) [Extracellular Space]; Coagulation factor XII (F12) [Extracellular Space]; XII activated to XIIa by Collagen
Activation (+): Coagulation factor XII (F12) [Extracellular Space]; XII activated to XIIa by Plasma kallikrein; Plasma kallikrein (KLKB1) [Extracellular Space]
Activation (+): Coagulation factor XII (F12) [Extracellular Space]; Plasma prekallikrein activated to Plasma kallikrein by XIIa; Plasma kallikrein (KLKB1) [Extracellular Space]; Plasma kallikrein (KLKB1)
Activation (+): Coagulation factor XIII B chain (F13B); Coagulation factor XIIIa (F13B, F13A1); Coagulation factor XIII A chain (F13A1); Coagulation factor XIII A and B activate to Coagulation factor XIIIa
Inhibition (-): Argatroban inhibition of Prothrombin; Argatroban [Extracellular Space]; Prothrombin (F2) [Extracellular Space]
Activation (+): Tissue factor:Coagulation factor VIIa (F7, F3); Coagulation factor VII (F7); Tissue factor (F3); Activate Coagulatin factor VII to VIIa by binding to Tissue Factor

Linked pathways
XII activated to XIIa by Collagen; XII activated to XIIa by Plasma kallikrein; Plasma prekallikrein activated to Plasma kallikrein by XIIa; Argatroban inhibition of Prothrombin; Activate Coagulatin factor VII to VIIa by binding to Tissue Factor; Coagulation factor XIII A and B activate to Coagulation factor XIIIa

Proteins
Coagulation factor V (F5, P12259); Fibrinogen gamma chain (FGG, P02679); Coagulation factor VIII (F8, P00451); Coagulation factor IX (F9, P00740); Tissue factor (F3, P13726); Collagen alpha-1(I) chain (COL1A1, P02452); Plasminogen (PLG, P00747); Coagulation factor X (F10, P00742); Vitamin K epoxide reductase complex subunit 1 (VKORC1, Q9BQB6); Coagulation factor VII (F7, P08709); Coagulation factor XII (F12, P00748); Coagulation factor XIII A chain (F13A1, P00488); Precursors of Prothrombin and coagulation factors VII, IX, ad X (F2, P00734); Prothrombin and coagulation factors VII, IX and X (F2, P00734); Coagulation factor XI (F11, P03951); Prothrombin (F2, P00734); Plasma kallikrein (KLKB1, P03952); Tissue-type plasminogen activator (PLAT, P00750); Coagulation factor XIII B chain (F13B, P05160); Fibrinogen alpha chain (FGA, P02671); Fibrinogen beta chain (FGB, P02675); Vitamin K-dependent gamma-carboxylase (GGCX, P38435)

Metabolites
Argatroban; Reduced Vitamin K (phylloquinone); Vitamin K1 2,3-epoxide

References
PMID 18520712, PMID 12173205, PMID 29206646, PMID 2888762, PMID 15372022, PMID 3754331, PMID 9443882, PMID 2843432, PMID 2339700, PMID 3521732, PMID 11031105, PMID 14702039, PMID 6959130, PMID 6687940, PMID 6329734

Pathway: Argatroban. (SMP0000276, PW000298)